monoanhydrobacterioruberin = bisanhydrobacterioruberin + H2O
Rhea reaction RHEA:47272

Left side:
- monoanhydrobacterioruberin: CHEBI:87122; formula C50H74O3, charge 0; SMILES CC(C)=CC[C@@H](/C=C/C(C)=C/C=C/C(C)=C/C=C/C(C)=C/C=C/C=C(C)/C=C/C=C(C)/C=C/C=C(C)/C=C/[C@H](CCC(C)(C)O)C(C)(C)O)C(C)(C)O
Right side:
- bisanhydrobacterioruberin: CHEBI:87121; formula C50H72O2, charge 0; SMILES CC(C)=CC[C@@H](/C=C/C(C)=C/C=C/C(C)=C/C=C/C(C)=C/C=C/C=C(C)/C=C/C=C(C)/C=C/C=C(C)/C=C/[C@H](CC=C(C)C)C(C)(C)O)C(C)(C)O
- H2O [water]: CHEBI:15377; formula H2O, charge 0; SMILES O
Reaction SMILES (left to right): CC(C)=CC[C@@H](/C=C/C(C)=C/C=C/C(C)=C/C=C/C(C)=C/C=C/C=C(C)/C=C/C=C(C)/C=C/C=C(C)/C=C/[C@H](CCC(C)(C)O)C(C)(C)O)C(C)(C)O>>CC(C)=CC[C@@H](/C=C/C(C)=C/C=C/C(C)=C/C=C/C(C)=C/C=C/C=C(C)/C=C/C=C(C)/C=C/C=C(C)/C=C/[C@H](CC=C(C)C)C(C)(C)O)C(C)(C)O.[H]O[H]
Status: approved, chemically balanced.
Cross-references: MetaCyc RXN-16710
Comment: RHEA:47272 part of RHEA:38375

Literature: PMID:25712483
